isorenieratene biosynthesis I (actinobacteria) (MetaCyc pathway; reactions matched in BKMS-react)

1. lycopene = gamma-carotene
   enzyme: lycopene beta-cyclase (EC 5.5.1.19) [Arabidopsis thaliana LCY1]
   note: lycopene cyclase (see R03824); This enzyme catalyzes two reactions:  |FRAME: RXN1F-150|  |FRAME: RXN1F-151|  Requires NAD(P)H. Also acts on neurosporene to give β-zeacarotene. The hydrogen introduced at C-2 is from water not NAD(P)H.; natural substrates
   ids: KEGG R05341; MetaCyc RXN1F-150; BRENDA BS417227
2. beta-carotene + 2 acceptor = beta-isorenieratene + 2 reduced acceptor
   enzyme: carotenoid phi-ring synthase (EC 1.3.99.39)
   note: natural substrates, generic
   ids: KEGG R07857; MetaCyc RXN-19133; BRENDA BS442332
3. beta-isorenieratene + 2 acceptor = isorenieratene + 2 reduced acceptor
   enzyme: carotenoid phi-ring synthase (EC 1.3.99.39)
   note: natural substrates, generic
   ids: KEGG R07858; MetaCyc RXN-19134; BRENDA BS442337
4. gamma-carotene = beta-carotene
   enzyme: lycopene beta-cyclase (EC 5.5.1.19) [Arabidopsis thaliana LCY1]
   note: lycopene cyclase (see R05341); This enzyme catalyzes two reactions:  |FRAME: RXN1F-150|  |FRAME: RXN1F-151|  Requires NAD(P)H. Also acts on neurosporene to give β-zeacarotene. The hydrogen introduced at C-2 is from water not NAD(P)H.; natural substrates
   ids: KEGG R03824; MetaCyc RXN1F-151; BRENDA BS427448
Gene names in square brackets are Swiss-Prot proteins with that EC number.